folate polyglutamylation (MetaCyc pathway; reactions matched in BKMS-react)

1. ATP + formate + tetrahydrofolate = ADP + phosphate + 10-formyltetrahydrofolate
   enzyme: formate-tetrahydrofolate ligase (EC 6.3.4.3) [Homo sapiens MTHFD1, MTHFD1L; Mus musculus Mthfd1, Mthfd1l; Saccharomyces cerevisiae S288C ADE3, MIS1; Arabidopsis thaliana THFS]
   note: natural substrates
   ids: KEGG R00943; MetaCyc FORMATETHFLIG-RXN; SABIO-RK 51; BRENDA BR140,BS441068
2. ATP + tetrahydropteroyl-[gamma-Glu]n + L-glutamate = ADP + phosphate + tetrahydropteroyl-[gamma-Glu]n+1
   enzyme: tetrahydrofolate synthase (EC 6.3.2.17) [Homo sapiens FPGS; Mus musculus Fpgs; Saccharomyces cerevisiae S288C RMA1, MET7; Escherichia coli K-12 folC; Arabidopsis thaliana FPGS1, FPGS2, FPGS3; Bacillus subtilis subsp. subtilis str. 168 folC]
   note: natural substrates
   ids: KEGG R04241; MetaCyc FOLYLPOLYGLUTAMATESYNTH-RXN; BRENDA BR109
3. N10-formyltetrahydrofolate + L-glutamate + ATP = N10-formyltetrahydrofolate + ADP + phosphate
   enzyme: tetrahydrofolate synthase (EC 6.3.2.17) [Homo sapiens FPGS; Mus musculus Fpgs; Saccharomyces cerevisiae S288C RMA1, MET7; Escherichia coli K-12 folC; Arabidopsis thaliana FPGS1, FPGS2, FPGS3; Bacillus subtilis subsp. subtilis str. 168 folC]
   note: This reaction is the same as the folC 6.3.2.17 activity, but using an alternative substrate.; natural substrates
   ids: MetaCyc FORMYLTHFGLUSYNTH-RXN
4. 5,10-methylenetetrahydrofolate + L-glutamate + ATP = 5,10-methylenetetrahydrofolate + ADP + phosphate
   enzyme: tetrahydrofolate synthase (EC 6.3.2.17) [Homo sapiens FPGS; Mus musculus Fpgs; Saccharomyces cerevisiae S288C RMA1, MET7; Escherichia coli K-12 folC; Arabidopsis thaliana FPGS1, FPGS2, FPGS3; Bacillus subtilis subsp. subtilis str. 168 folC]
   note: natural substrates
   ids: MetaCyc RXN0-2921
5. 5,10-methylenetetrahydrofolate + glycine + H2O = tetrahydrofolate + L-serine
   enzyme: glycine hydroxymethyltransferase (EC 2.1.2.1) [Homo sapiens SHMT1, SHMT2; Mus musculus Shmt1, Shmt2; Saccharomyces cerevisiae S288C SHM2, SHM1; Escherichia coli K-12 glyA; Arabidopsis thaliana SHM4, SHM5, SHM6, SHM7, SHM1, SHM2, SHM3; Bacillus subtilis subsp. subtilis str. 168 glyA]
   note: natural substrates
   ids: KEGG R00945; MetaCyc GLYOHMETRANS-RXN; SABIO-RK 95; BRENDA BR40573
Gene names in square brackets are Swiss-Prot proteins with that EC number.